Abcg4 (MGI:MGI:1890594)
GO-CAM causal activity model. Organism: Mus musculus.

Annotated activities:
- Abcg4 acts causally upstream of or within cellular response to leukemia inhibitory factor [PMID 20439489]